Organism: Paramagnetospirillum magneticum (strain ATCC 700264 / AMB-1) (Magnetospirillum magneticum)

Sub-pathway: N-acetyl-alpha-D-glucosamine 1-phosphate from alpha-D-glucosamine 6-phosphate (route II)
Step 2 of 2: Bifunctional protein GlmU, gene glmU (amb1280), UniProt Q2W7U1, EC 2.7.7.23, 2.3.1.157
  alpha-D-glucosamine 1-phosphate + acetyl-CoA = N-acetyl-alpha-D-glucosamine 1-phosphate + CoA + H(+) [RHEA:13725]
  N-acetyl-alpha-D-glucosamine 1-phosphate + UTP + H(+) = UDP-N-acetyl-alpha-D-glucosamine + diphosphate [RHEA:13509]
  Cofactors: Mg(2+)
  Location: Cytoplasm
  Evidence for the pathway: by sequence model

Sub-pathway: UDP-N-acetyl-alpha-D-glucosamine from N-acetyl-alpha-D-glucosamine 1-phosphate
Step 1 of 1: Bifunctional protein GlmU, gene glmU (amb1280), UniProt Q2W7U1, EC 2.7.7.23, 2.3.1.157
  alpha-D-glucosamine 1-phosphate + acetyl-CoA = N-acetyl-alpha-D-glucosamine 1-phosphate + CoA + H(+) [RHEA:13725]
  N-acetyl-alpha-D-glucosamine 1-phosphate + UTP + H(+) = UDP-N-acetyl-alpha-D-glucosamine + diphosphate [RHEA:13509]
  Cofactors: Mg(2+)
  Location: Cytoplasm
  Evidence for the pathway: by sequence model

Pathway: UDP-N-acetyl-alpha-D-glucosamine biosynthesis (nucleotide-sugar biosynthesis) in Paramagnetospirillum magneticum (strain ATCC 700264 / AMB-1) (Magnetospirillum magneticum).
